Possible Homo sapiens genes, matched automatically to the figure's text: GIPC2, CHAD, NPPB, NPR3, NPPC, CNPY4, OSBPL3, FGFR4, PCSK5, ACAN, MAPK1, KCNE2, EMP1, HSD11B1, CLDN5, BHLHE41, EMCN, TACSTD2, ALOX15B

Caption: Genes uniquely modulated in Hhip+/− mice are involved in the connective tissue development and function network. Red color indicates up-regulation; green indicates down-regulation. Network diagram was generated using the Ingenuity Pathway Analysis software.
Paper: Transcriptomic Analysis of Lung Tissue from Cigarette Smoke–Induced Emphysema Murine Models and Human Chronic Obstructive Pulmonary Disease Show Shared and Distinct Pathways. Jeong H. Yun, et al. Am J Respir Cell Mol Biol. 2017 Jul;57(1):47-58. PMC5516276, F3
Pathway figure: Genes uniquely modulated in Hhip+/− mice are involved in the connective tissue development and function network
